EC 4.2.2.3: mannuronate-specific alginate lyase (BRENDA) (part 2 of 9)
Reaction: R2-beta-D-mannuronic acid-R1 = R2-OH + 4-deoxy-alpha-L-erythro-hex-4-enopyranuronosyl-R1

Wong, T.Y.; Preston, L.A.; Schiller, N.L. Alginate lyase: review of major sources and enzyme characteristics, structure-function analysis, biological roles, and applications (2000), Annu. Rev. Microbiol., 54, 289-340.
Organisms: Alginovibrio aquatilis, Aplysia depilans, Asteromyces cruciatus, Azotobacter chroococcum 4A1M, Azotobacter phage A22, Azotobacter phage A31, Azotobacter vinelandii phage, Bacillus sp. (in: Bacteria), Bacillus sp. (in: Bacteria) ATB-1015, Colpomenia sinuosa, Corollospora intermedia, Dictyopteris pacifica, Dollabella auricola, Eisenia bicyclis, Endarachne binghamiae, Fucus spp., Haliotis tuberculata, Ishige sp., Littorina sp., Paradendryphiella arenariae, Paradendryphiella salina, Pseudomonas aeruginosa, Pseudomonas aeruginosa FRDI, Pseudomonas putida, Pseudomonas syringae, Sargassum sagamianum, Spisula solidissima, Stenotrophomonas maltophilia, Azotobacter chroococcum, Azotobacter vinelandii, Chlorella virus, Choromytilus meridionalis, Perna perna, Cobetia marina, Haliotis corrugata, Laminaria digitata, Pelvetia canaliculata, Undaria pinnatifida, Niallia circulans, Photobacterium sp., Pseudoalteromonas elyakovii, Pseudomonas alginovora, Pseudomonas alginovora XO17, Sphingomonas sp., Turbo cornutus, uncultured bacterium, uncultured bacterium Alg-A, Vibrio sinaloensis, Vibrio sinaloensis Alg-A, Vibrio alginolyticus
Temperature optimum: 28-30 °C [Pseudomonas putida, Stenotrophomonas maltophilia]; 30 °C [Pelvetia canaliculata, Undaria pinnatifida]; 30 °C (at pH 7.5) [Azotobacter chroococcum]; 30 °C (extracellular isozyme) [Pseudoalteromonas elyakovii]; 35 °C (intracellular isozyme) [Pseudoalteromonas elyakovii]; 37 °C [Bacillus sp. (in: Bacteria)]; 37 °C (about) [Spisula solidissima]; 45 °C [Paradendryphiella salina]; 50 °C (strain JBH2) [Niallia circulans]; 60 °C (strain 4A1M) [Azotobacter chroococcum]; 70 °C [Sphingomonas sp.]
Temperature range: 25-50 °C [Pseudomonas alginovora]
pI: 4.6-4.7 [Vibrio alginolyticus]; 4.7-4.8 (extracellular isozyme) [Pseudoalteromonas elyakovii]; 5.1 [Azotobacter vinelandii]; 5.4 (intracellular isozyme) [Pseudoalteromonas elyakovii]; 5.8 [Pseudomonas alginovora]; 6 [Photobacterium sp.]; 6.7 (intracellular isozyme) [Pseudoalteromonas elyakovii]; 6.8 (ALY-II) [Sphingomonas sp.]; 7.8 [Cobetia marina]; 9 (calculated) [Pseudomonas aeruginosa]; 9 (ALY-I) [Sphingomonas sp.]; 10.2 (ALY-III) [Sphingomonas sp.]
Application: biotechnology (use of alginate lyase for engineering of alginate polymers for applications in various industrial, agricultural, and medical fields) [Pseudomonas aeruginosa, Pseudomonas putida, Bacillus sp. (in: Bacteria), Niallia circulans, Pseudomonas syringae, Spisula solidissima, Azotobacter vinelandii phage, Turbo cornutus, Paradendryphiella salina, Littorina sp., Haliotis corrugata, Stenotrophomonas maltophilia, Vibrio alginolyticus, Laminaria digitata, Azotobacter chroococcum, Haliotis tuberculata, Sphingomonas sp., Pseudoalteromonas elyakovii, Azotobacter vinelandii, Chlorella virus, Pelvetia canaliculata, Undaria pinnatifida, Dollabella auricola, Choromytilus meridionalis, Perna perna, Pseudomonas alginovora, Colpomenia sinuosa, Eisenia bicyclis, Endarachne binghamiae, Fucus spp., Ishige sp., Sargassum sagamianum, Dictyopteris pacifica, Aplysia depilans, Alginovibrio aquatilis, Photobacterium sp., Cobetia marina, Vibrio sinaloensis, Azotobacter phage A31, Azotobacter phage A22, Asteromyces cruciatus, Corollospora intermedia, Paradendryphiella arenariae]; medicine (enzyme is a target for design of chemotherapeutics in the treatment of cystis fibrosis caused by infection with alginate producing Pseudomonas aeruginosa) [Pseudomonas aeruginosa]
Names used: Alg-A [Vibrio sinaloensis]; alginase I [Haliotis corrugata]; alginate lyase [Pseudomonas aeruginosa, Pseudomonas putida, Bacillus sp. (in: Bacteria), Niallia circulans, Pseudomonas syringae, Spisula solidissima, Azotobacter vinelandii phage, Turbo cornutus, Paradendryphiella salina, Littorina sp., Haliotis corrugata, Stenotrophomonas maltophilia, Vibrio alginolyticus, Laminaria digitata, Haliotis tuberculata, Sphingomonas sp., Pseudoalteromonas elyakovii, Azotobacter vinelandii, Azotobacter chroococcum, Chlorella virus, Pelvetia canaliculata, Undaria pinnatifida, Dollabella auricola, Choromytilus meridionalis, Perna perna, Pseudomonas alginovora, Colpomenia sinuosa, Eisenia bicyclis, Endarachne binghamiae, Fucus spp., Ishige sp., Sargassum sagamianum, Dictyopteris pacifica, Aplysia depilans, Alginovibrio aquatilis, Photobacterium sp., Cobetia marina, Vibrio sinaloensis, Azotobacter phage A31, Azotobacter phage A22, Asteromyces cruciatus, Corollospora intermedia, Paradendryphiella arenariae]; AlgL [Pseudomonas aeruginosa, Bacillus sp. (in: Bacteria), Niallia circulans, Azotobacter vinelandii, Azotobacter chroococcum]; ALY [Sphingomonas sp.]; CL2 [Chlorella virus]; poly(M)lyase [Azotobacter chroococcum]

Iwamoto, Y.; Araki, R.; Iriyama, K.; Oda, T.; Fukuda, H.; Hayashida, S.; Muramatsu, T. Purification and characterization of bifunctional alginate lyase from Alteromonas sp. strain no. 272 and its action on saturated oligomeric substrates (2001), Biosci. Biotechnol. Biochem., 65, 133-142.
Organisms: Alteromonas sp., Alteromonas sp. 272, Pseudoalteromonas elyakovii
Protein: bifunctional enzyme, mannuronate- and guluronate-specific alginate lyase [Alteromonas sp., Alteromonas sp. 272]
Reaction and mechanism: R2-beta-D-mannuronic acid-R1 = R2-OH + 4-deoxy-alpha-L-erythro-hex-4-enopyranuronosyl-R1 (enzyme seems to have 6 substrate binding sites, also performs reaction of EC 4.2.2.11) [Alteromonas sp.]
Substrates and products: hepta-alpha1,4-L-guluronate -> 4-deoxy-alpha-L-erythro-hex-4-enuronosyl-alpha-1,4-oligo-L-guluronate + L-guluronate [Alteromonas sp.]; hepta-alpha1,4-L-guluronic acid -> 4-deoxy-alpha-L-erythro-hex-4-enuronosyl-alpha-1,4-oligo-L-guluronate + L-guluronate [Alteromonas sp., Alteromonas sp. 272]; hepta-beta1,4-D-mannuronic acid -> D-mannuronic acid [Alteromonas sp.]; hexa-alpha1,4-L-guluronate -> 4-deoxy-alpha-L-erythro-hex-4-enuronosyl-alpha-1,4-oligo-L-guluronate + L-guluronate [Alteromonas sp.]; hexa-alpha1,4-L-guluronic acid -> 4-deoxy-alpha-L-erythro-hex-4-enuronosyl-alpha-1,4-oligo-L-guluronate + L-guluronate [Alteromonas sp., Alteromonas sp. 272]; hexa-beta1,4-D-mannuronic acid -> D-mannuronic acid [Alteromonas sp.]; no activity with triguluronate and trimannuronate, but with tetramers or substrates with longer chain length [Alteromonas sp., Alteromonas sp. 272]; nona-alpha1,4-L-guluronate -> 4-deoxy-alpha-L-erythro-hex-4-enuronosyl-alpha-1,4-oligo-L-guluronate + L-guluronate [Alteromonas sp.]; nona-alpha1,4-L-guluronic acid -> 4-deoxy-alpha-L-erythro-hex-4-enuronosyl-alpha-1,4-oligo-L-guluronate + L-guluronate [Alteromonas sp.]; nona-beta1,4-D-mannuronic acid -> D-mannuronic acid [Alteromonas sp.]; octa-alpha1,4-L-guluronate -> 4-deoxy-alpha-L-erythro-hex-4-enuronosyl-alpha-1,4-oligo-L-guluronate + L-guluronate [Alteromonas sp.]; octa-alpha1,4-L-guluronic acid -> 4-deoxy-alpha-L-erythro-hex-4-enuronosyl-alpha-1,4-oligo-L-guluronate + L-guluronate [Alteromonas sp.]; octa-beta1,4-D-mannuronate -> D-mannuronic acid [Alteromonas sp.]; octa-beta1,4-D-mannuronic acid -> D-mannuronic acid [Alteromonas sp.]; octa-beta1,4-D-mannuronic acid -> D-mannuronic acid + ? [Alteromonas sp.]; penta-alpha1,4-L-guluronate -> 4-deoxy-alpha-L-erythro-hex-4-enuronosyl-alpha-1,4-oligo-L-guluronate + L-guluronate [Alteromonas sp.]; penta-alpha1,4-L-guluronic acid -> 4-deoxy-alpha-L-erythro-hex-4-enuronosyl-alpha-1,4-oligo-L-guluronate + L-guluronate [Alteromonas sp., Alteromonas sp. 272]; penta-beta1,4-D-mannuronic acid -> 4-deoxy-alpha-L-erythro-hex-4-enuronosyl-beta-1,4-oligo-D-mannuronate + D-mannuronate [Alteromonas sp.]; poly-alpha1,4-L-guluronic acid -> ? (competitive to poly-beta1,4-D-mannuronic acid) [Alteromonas sp.]; poly-beta1,4-D-mannuronic acid -> ? (competitive to poly-alpha1,4L-guluronic acid) [Alteromonas sp.]; sodium alginate -> ? (endo-type manner) [Alteromonas sp.]; tetra-alpha1,4-L-guluronate -> 4-deoxy-alpha-L-erythro-hex-4-enuronosyl-alpha-1,4-oligo-L-guluronate + L-guluronate [Alteromonas sp.]; tetra-alpha1,4-L-guluronic acid -> 4-deoxy-alpha-L-erythro-hex-4-enuronosyl-alpha-1,4-oligo-L-guluronate + L-guluronate [Alteromonas sp., Alteromonas sp. 272]; tetra-beta1,4-D-mannuronic acid -> 4-deoxy-alpha-L-erythro-hex-4-enuronosyl-beta-1,4-D-mannuronoyl-beta-1,4-D-mannuranote + D-mannuronate [Alteromonas sp.]
Metals and ions: Co2+ [Alteromonas sp.]; K+ (slightly activating) [Alteromonas sp.]; Mg2+ (slightly activating) [Alteromonas sp.]; Mn2+ (slightly activating) [Alteromonas sp.]
Inhibitors (-): Ba2+ [Alteromonas sp.]; Cd2+ [Alteromonas sp.]; Ni2+ [Alteromonas sp.]; Zn2+ [Alteromonas sp.]
KM: 0.025 mM for nona-alpha1,4-L-guluronate (pH 8.5, 30°C) [Alteromonas sp.]; 0.028 mM for octa-alpha1,4-L-guluronate (pH 8.5, 30°C) [Alteromonas sp.]; 0.031 mM for hepta-alpha1,4-L-guluronate (pH 8.5, 30°C) [Alteromonas sp.]; 0.035 mM for hexa-alpha1,4-L-guluronate (pH 8.5, 30°C) [Alteromonas sp.]; 0.039 mM for penta-alpha1,4-L-guluronate (pH 8.5, 30°C) [Alteromonas sp.]; 0.172 mM for nona-beta1,4-D-mannuronate (pH 8.5, 30°C) [Alteromonas sp.]; 0.186 mM for octa-beta1,4-D-mannuronate (pH 8.5, 30°C) [Alteromonas sp.]; 0.192 mM for hepta-beta1,4-D-mannuronate (pH 8.5, 30°C) [Alteromonas sp.]; 0.226 mM for hexa-beta1,4-D-mannuronate (pH 8.5, 30°C) [Alteromonas sp.]; 0.232 mM for penta-beta1,4-D-mannuronate (pH 8.5, 30°C) [Alteromonas sp.]; 3.86 mM for tetra-alpha1,4-L-guluronate (pH 8.5, 30°C) [Alteromonas sp.]; 4.25 mM for tetra-beta1,4-D-mannuronate (pH 8.5, 30°C) [Alteromonas sp.]
kcat: 2.5 s-1 for tetra-alpha1,4-L-guluronic acid (pH 8.5, 30°C) [Alteromonas sp.]; 3.2 s-1 for tetra-beta1,4-D-mannuronate (pH 8.5, 30°C) [Alteromonas sp.]; 6.2 s-1 for penta-alpha1,4-L-guluronic acid (pH 8.5, 30°C) [Alteromonas sp.]; 7.3 s-1 for octa-alpha1,4-L-guluronic acid (pH 8.5, 30°C) [Alteromonas sp.]; 7.4 s-1 for penta-beta1,4-D-mannuronate (pH 8.5, 30°C) [Alteromonas sp.]; 7.6 s-1 for hepta-alpha1,4-L-guluronic acid (pH 8.5, 30°C) [Alteromonas sp.]; 7.8 s-1 for nona-alpha1,4-L-guluronic acid (pH 8.5, 30°C) [Alteromonas sp.]; 7.9 s-1 for hexa-alpha1,4-L-guluronic acid (pH 8.5, 30°C) [Alteromonas sp.]; 10.8 s-1 for nona-beta1,4-D-mannuronate (pH 8.5, 30°C) [Alteromonas sp.]; 11.1 s-1 for octa-beta1,4-D-mannuronic acid (pH 8.5, 30°C) [Alteromonas sp.]; 11.9 s-1 for hexa-beta1,4-D-mannuronate (pH 8.5, 30°C) [Alteromonas sp.]; 13.2 s-1 for hepta-beta1,4-D-mannuronate (pH 8.5, 30°C) [Alteromonas sp.]
Localisation: extracellular (secretion to the culture medium) [Alteromonas sp.]
Source tissue: culture medium [Alteromonas sp.]
Subunits: monomer (1 * 33900, SDS-PAGE) [Alteromonas sp.]
Molecular weight: 23000 Da (gel filtration) [Alteromonas sp.]; 33900 Da (1 * 33900, SDS-PAGE) [Alteromonas sp.]
pH optimum: 7.5-8 [Alteromonas sp.]
Temperature optimum: 30 °C (assay at) [Alteromonas sp.]
pI: 3.8 (isoelectric focusing) [Pseudoalteromonas elyakovii]
Purification: from the culture medium, 135fold, to homogeneity [Alteromonas sp.]
Names used: alginate lyase [Alteromonas sp.]

Trujillo-Roldan, M.A.; Moreno, S.; Segura, D.; Galindo, E.; Espin, G. Alginate production by an Azotobacter vinelandii mutant unable to produce alginate lyase (2003), Appl. Microbiol. Biotechnol., 60, 733-737.
Organisms: Azotobacter vinelandii
Protein: strain ATCC 9046
Natural substrates and products: alginate -> ? (the bacterial alginate is degraded towards the end of cell culture by the wild-type strain ATCC 9046 in industrial alginate production)
Substrates and products: alginate -> ? (a heteropolysaccharides of alpha-L-guluronate and beta-D-mannuronate)
Cloning: gene algL, construction of a mutant strain SML2, by introductionof a non-polar mutation, with no alginate lyase activity
Application: synthesis (alginate production is improved by use of the constructed mutant strain SML2, due to enzyme-deficiency the alginate production reaches a higher level and the alginate polymers have a higher molecular weight)

Yoon, H.J.; Hashimoto, W.; Katsuya, Y.; Mezaki, Y.; Murata, K.; Mikami, B. Crystallization and preliminary X-ray crystallographic analysis of alginate lyase A1-II from Sphingomonas species A1 (2000), Biochim. Biophys. Acta, 1476, 382-385.
Organisms: Sphingomonas sp.
Protein: isozyme A1-II
Substrates and products: alginate -> unsaturated algino-oligosaccharides (isozyme A1-II performs endolytic cleavage of the glycosidic bonds, beta-elimination reaction, and shows a preference for polyguluronate instead of polymannuronate; product: isozyme A1-II produces mainly tri- and tetrasaccharides)
Specific activity: 34.4 µmol/min/mg (purified enzyme)
Crystal structure: purified isozyme A1-II, hanging drop vapour diffusion method, 0.003 ml protein solution: 38 mg/ml protein, 50 mM Tris-HCl, pH 7.5, + 0.003 ml bottom solution: 0.1 M Tris-HCl, pH 8.5, 43% saturated ammonium sulfate, 8% PEG 4000, 0.2 M Li2SO4, 20°C, 1 month, X-ray diffraction structure determination and analysis at 2.8 A resolution
Cloning: overexpression of isozyme A1-II in Escherichia coli
Purification: recombinant isozyme A1-II from Escherichia coli, 52.9fold
Names used: alginate lyase

Iwamoto, Y.; Hidaka, H.; Oda, T.; Muramatsu, T. A study of tryptophan fluorescence quenching of bifunctional alginate lyase from a marine bacterium Pseudoalteromonas sp. strain No. 272 by acrylamide (2003), Biosci. Biotechnol. Biochem., 67, 1990-1992.
Organisms: Pseudoalteromonas sp., Pseudoalteromonas sp. 272
Protein: bifunctional enzyme, mannuronate- and guluronate-specific alginate lyase [Pseudoalteromonas sp., Pseudoalteromonas sp. 272]
Reaction and mechanism: R2-beta-D-mannuronic acid-R1 = R2-OH + 4-deoxy-alpha-L-erythro-hex-4-enopyranuronosyl-R1 (also performs reaction of EC 4.2.2.11, the enzyme molecule shows a cleft which might bear the active site with a tryptophan residue being involved in the catalytic reaction) [Pseudoalteromonas sp.]
Substrates and products: hepta-alpha1,4-L-guluronic acid -> 4-deoxy-alpha-L-erythro-hex-4-enuronosyl-alpha-1,4-oligo-L-guluronate + L-guluronate [Pseudoalteromonas sp.]; hepta-beta1,4-D-mannuronic acid -> D-mannuronic acid [Pseudoalteromonas sp.]; hexa-alpha1,4-L-guluronic acid -> 4-deoxy-alpha-L-erythro-hex-4-enuronosyl-alpha-1,4-oligo-L-guluronate + L-guluronate [Pseudoalteromonas sp., Pseudoalteromonas sp. 272]; hexa-beta1,4-D-mannuronic acid -> D-mannuronic acid [Pseudoalteromonas sp.]; penta-alpha1,4-L-guluronic acid -> 4-deoxy-alpha-L-erythro-hex-4-enuronosyl-alpha-1,4-oligo-L-guluronate + L-guluronate [Pseudoalteromonas sp., Pseudoalteromonas sp. 272]; penta-beta1,4-D-mannuronic acid -> 4-deoxy-alpha-L-erythro-hex-4-enuronosyl-beta-1,4-oligo-D-mannuronate + D-mannuronate [Pseudoalteromonas sp.]; poly-alpha1,4-L-guluronic acid -> 4-deoxy-alpha-L-erythro-hex-4-enuronosyl-alpha-1,4-oligo-L-guluronate + L-guluronate (heteropolymers and homopolymers, bifunctional enzyme AAlyase, preference for) [Pseudoalteromonas sp., Pseudoalteromonas sp. 272]; poly-beta1,4-D-mannuronic acid -> 4-deoxy-alpha-L-erythro-hex-4-enuronosyl-beta-1,4-oligo-D-mannuronate + D-mannuronate (heteropolymers and homopolymers, bifunctional enzyme AAlyase) [Pseudoalteromonas sp., Pseudoalteromonas sp. 272]; tetra-alpha1,4-L-guluronic acid -> 4-deoxy-alpha-L-erythro-hex-4-enuronosyl-alpha-1,4-oligo-L-guluronate + L-guluronate [Pseudoalteromonas sp., Pseudoalteromonas sp. 272]; tetra-beta1,4-D-mannuronic acid -> 4-deoxy-alpha-L-erythro-hex-4-enuronosyl-beta-1,4-D-mannuronoyl-beta-1,4-D-mannuranote + D-mannuronate [Pseudoalteromonas sp.]
Names used: AAlyase [Pseudoalteromonas sp.]; alginate lyase [Pseudoalteromonas sp.]

Suda, K.; Tanji, Y.; Hori, K.; Unno, H. Evidence for a novel Chlorella virus-encoded alginate lyase (1999), FEMS Microbiol. Lett., 180, 45-53.
Organisms: Chlorella virus
Protein: orf2 (Q9QT64) (isolated from Chlorella sp. strain NC64A, gene cl2)
Substrates and products: alginate -> ?; no activity with chitin, chitosan, cellulose, and pectin
Metals and ions: Ca2+ (required for activity)
Inhibitors (-): EDTA
Specific activity: 0.021 µmol/min/mg (purified recombinant enzyme)
Subunits: x * 39000, recombinant enzyme, SDS-PAGE
Molecular weight: 39000 Da (x * 39000, recombinant enzyme, SDS-PAGE)
pH optimum: 10.5
Temperature optimum: 30 °C (assay at)
Cloning: gene cl2, DNA and amino acid sequence determination and analysis, expression in Escherichia coli as His-tagged protein
Purification: recombinant His-tagged enzyme from Escherichia coli, 4.8fold
Names used: alginate lyase; CL2; Lysis protein

Pecina, A.; Pascual, A.; Paneque, A. Cloning and expression of the algL gene, encoding the Azotobacter chroococcum alginate lyase: purification and characterization of the enzyme (1999), J. Bacteriol., 181, 1409-1414.
Organisms: Azotobacter chroococcum
Protein: algL (O50660) (strain ATCC 4412, gene algL)
Substrates and products: alginic acid -> ?
Metals and ions: K+ (highly activating, activation is synergistic with Mg2+); Mg2+ (slightly activating, activation is synergistic with K+); not affected by Ca2+, Co2+, Mn2+, and Zn2+; Na+ (slightly activating)
Activators (+): not affected by EDTA
Inhibitors (-): not affected by EDTA
Specific activity: 93.88 µmol/min/mg (purified enzyme)
Subunits: monomer (1 * 43000, SDS-PAGE)
Molecular weight: 43000 Da (1 * 43000, SDS-PAGE); 46000 Da (gel filtration)
pH optimum: 7.5 (assay at)
Temperature optimum: 30 °C
Cloning: gene algL, DNA and amino acid sequence determination and analysis, cloning and overexpression in Escherichia coli
Purification: recombinant enzyme from Escherichia coli, 10.1fold
Names used: alginate lyase; AlgL

Hashimoto, W.; Miyake, O.; Momma, K.; Kawai, S.; Murata, K. Molecular identification of oligoalginate lyase of Sphingomonas sp. strain A1 as one of the enzymes required for complete depolymerization of alginate (2000), J. Bacteriol., 182, 4572-4577.
Organisms: Sphingomonas sp.
Protein: isoforms A1-I, A1-II, and A1-III of alginate lyase, 1 oligoalginate lyase
Natural substrates and products: alginate -> ? (incorporated into cells, substrate of alginate lyase isozymes A1-I, A1-II, and A1-III); disaccharides of alginate -> monosaccharides of alginate (oligoalginate lyase, complete depolymerization of alginate); trisaccharides of alginate -> monosaccharides of alginate (oligoalginate lyase, complete depolymerization of alginate)
Substrates and products: alginate -> ? (substrate of alginate lyase isozymes A1-I, A1-II, and A1-III); disaccharides of alginate -> monosaccharides of alginate (oligoalginate lyase); oligoalginate lyase substrate specificity; trisaccharides of alginate -> monosaccharides of alginate (oligoalginate lyase)
Activators (+): Ca2+ (1.4-2fold increase in activity of oligoalginate lyase at 1 mM); Fe2+ (1.4-2fold increase in activity of oligoalginate lyase at 1 mM); Mg2+ (1.4-2fold increase in activity of oligoalginate lyase at 1 mM); Mn2+ (1.4-2fold increase in activity of oligoalginate lyase at 1 mM); oligoalginate lyase is not affected by addition of 1 mM EDTA, GSH, 2-mercaptoethanol, iodoacetic acid, N-ethylmaleimide, and sugars at 5 mM, L-fucose, D-galactose, D-glucose, D-glucuronic acid, D-mannose, L-rhamnose, and D-xylose, no effect on oligoalginate lyase by Cu2+, Co2+, and Hg2+ at 1 mM
Inhibitors (-): oligoalginate lyase is not affected by addition of 1 mM EDTA, GSH, 2-mercaptoethanol, iodoacetic acid, N-ethylmaleimide, and sugars at 5 mM, L-fucose, D-galactose, D-glucose, D-glucuronic acid, D-mannose, L-rhamnose, and D-xylose, no effect on oligoalginate lyase by Cu2+, Co2+, and Hg2+ at 1 mM
Localisation: cytosol
Post-translational modification: proteolytic modification (A1-I is autolytically cleaved into A1-II and A1-III, which shows different substrate specificities, therfore A1-I possesses 3 active sites, 1 protease and 2 alginate lyase sites)
Subunits: monomer (1 * 85000, oligoalginate lyase, SDS-PAGE)
Molecular weight: 83000 Da (oligoalginate lyase, native PAGE); 85000 Da (1 * 85000, oligoalginate lyase, SDS-PAGE)
pH optimum: 8
Temperature optimum: 37 °C
Thermal stability: 40 °C (stable below, 10 min, pH 7.2)
Cloning: gene encoding the oligoalginate lyase, DNA sequence determination and analysis, genetic mapping
Purification: 40.8fold
Names used: oligoalginate lyase

Preston, L.A.; Wong, T.Y.; Bender, C.L.; Schiller, N.L. Characterization of alginate lyase from Pseudomonas syringae pv. syringae (2000), J. Bacteriol., 182, 6268-6271.
Organisms: Pseudomonas syringae
Protein: algL (Q9L7P2) (pv. syringae)
Substrates and products: deacetylated polymannuronic acid -> ?; substrate specificity, residues His204 and Trp207 are critical for enzyme activity
Activators (+): NaCl (0.2 M)
Specific activity: activity of different enzyme expressing plasmid constructs in Escherichia coli
Subunits: x * 40000, SDS-PAGE
Molecular weight: 40000 Da (x * 40000, SDS-PAGE)
pH optimum: 7
Temperature optimum: 42 °C
Cloning: gene algL, DNA sequence determination and analysis, overexpression in Escherichia coli BL21(DE3), periplasmic enzyme location
Purification: recombinant enzyme from Escherichia coli
Names used: alginate lyase; AlgL

Svanem, B.I.; Strand, W.I.; Ertesvag, H.; Skjak-Braek, G.; Hartmann, M.; Barbeyron, T.; Valla, S. The catalytic activities of the bifunctional Azotobacter vinelandii mannuronan C-5-epimerase and alginate lyase AlgE7 probably originate from the same active site in the enzyme (2001), J. Biol. Chem., 276, 31542-31550.
Organisms: Azotobacter vinelandii
Protein: algE7 (Q9ZFG9) (bifunctional enzyme comprising alginate lyase activity as well as mannuronan C-5-epimerase activity; algE7 (Q9ZFG9): bifunctional mannuronan C-5-epimerase and alginate lyase, reaction of EC 5.1.3.37)
Reaction and mechanism: R2-beta-D-mannuronic acid-R1 = R2-OH + 4-deoxy-alpha-L-erythro-hex-4-enopyranuronosyl-R1 (alginate lyase activity and mannuronan C-5-epimerase activity of the bifunctional enzyme might use the same active site)
Substrates and products: alginate -> oligouronides (isoform AlgE7 degrades M-rich alginates and a relatively G-rich alginate from the brown algae Macrocystis pyrifera most effectively, producing oligomers of 4 (mannuronan) to 7 units. The sequences cleaved are mainly G-MM and/or G-GM. G-moieties dominate at the reducing ends even when mannuronan is used as substrate, so the AlgE7 lyase/epimerase probably stimulates the lyase pathway, indicating a complex interplay between the two activities); alginate -> oligosaccharides of 4-7 monomers (substrate from brown algae Macrocystis pyrifera rich in polymannuronate and polyguluronate, cleavage sequences are G-/-MM and/or G-/-GM); substrate specificity
Metals and ions: Ca2+ (dependent on)
Activators (+): the lyase activity is probably stimulated by the epimerase activity forming more guluronate residues at the reducing end of the substrate polymers
KM: kinetics
Localisation: extracellular (secretion)
Source tissue: culture medium
Variants: D152G (nearly inactive mutant); D152G (mutation eliminates almost all of both the lyase and epimerase activities)
Cloning: gene algE1-1
Names used: AlgE7; alginate lyase; enzyme belongs to the family of secreted Ca2+-dependent epimerases

Yoon, H.J.; Choi, Y.J.; Miyake, O.; Hashimoto, W.; Murata, K.; Mikami, B. Effect of His192 mutation on the activity of alginate lyase A1-III from Sphingomonas species A1 (2001), J. Microbiol. Biotechnol., 11, 118-123.
Organisms: Sphingomonas sp.
Reaction and mechanism: R2-beta-D-mannuronic acid-R1 = R2-OH + 4-deoxy-alpha-L-erythro-hex-4-enopyranuronosyl-R1 His192 is an active site residue, essential for activity
Substrates and products: alginate recombinant and native wild-type enzymes show similar activity levels; products: (not stated)
Inhibitors (-): Methyl-4-nitrobenzenesulfonate 40% reduced activity with recombinant wild-type enzyme, no effect on mutant H192A
Variants: H192A site-directed mutagenesis, mutation of active site His residue, mutant shows highly reduced activity, ut no conformational change, insensitive against metyl-4-nitrobenzenesulfonate treatment
Cloning: DNA sequence determination and analysis of the gene encoding isozyme A1-III, expression of wild-type and mutant H192A in Escherichia coli
Names used: A1-III; alginate lyase
Organism: isozyme A1-III

Yoon, H.J.; Mikami, B.; Hashimoto, W.; Murata, K. Crystal structure of alginate lyase A1-III from Sphingomonas species A1 at 1.78 A resolution (1999), J. Mol. Biol., 290, 505-514.
Organisms: Sphingomonas sp.
Substrates and products: poly-beta-D-mannuronate -> oligomannuronate (i.e. alginate, cleavage site structure)
Metals and ions: sulfate (sulfate binding site structure)
Subunits: the enzyme shows an (alpha6/alpha5)-barrel structure with a tunnel-like active site cleft
Crystal structure: hanging drop vapour diffusion method, 0.003 ml protein solution: 17.2 mg/ml protein, 0.1 M HEPES, pH 7.5, + 0.003 ml bottom solution: 47-49% saturated ammonium sulfate, 0.1 M HEPES, pH 7.5, 20°C, 1 month, for large crystals micro- and macroseeding is used, crystal are soaked in heavy-atom derivatives for 1-4 h for X-ray diffraction structure determination and analysis at 1.78-10.0 A resolution
Names used: alginate lyase1-III; ALYIII

Yoon, H.J.; Hashimoto, W.; Miyake, O.; Murata, K.; Mikami, B. Crystal structure of alginate lyase A1-III complexed with trisaccharide product at 2.0 A resolution (2001), J. Mol. Biol., 307, 9-16.
Organisms: Sphingomonas sp.
Protein: isozyme A1-III
Reaction and mechanism: R2-beta-D-mannuronic acid-R1 = R2-OH + 4-deoxy-alpha-L-erythro-hex-4-enopyranuronosyl-R1 (substrate binding site structure, active site cleft, catalytic mechanism)
Substrates and products: poly-beta-1,4-D-mannuronate -> 4-deoxy-L-erythro-hex-4-enepyranosyluronate-mannuronate-mannuronic acid
Crystal structure: 8 mg/ml purified isozyme A1-III complexed with trisaccharide product 4-deoxy-L-erythro-hex-4-enepyranosyluronate-mannuronate-mannuronic acid, hanging drop vapour diffusion method, 0.1 M HEPES, pH 7.5, containg 48% PEG w/v saturated ammonium sulfate, 290 mM trisaccharide, 20°C, X-ray diffraction structure determination and analysis at 2.0 A resolution
Cloning: overexpression of isozyme A1-III in Bacillus subtilis
Purification: recombinant isozyme A1-III from Bacillus subtilis
Names used: alginate lyase

Iwamoto, Y.; Iriyama, K.; Osatomi, K.; Oda, T.; Muramatsu, T. Primary structure and chemical modification of some amino acid residues of bifunctional alginate lyase from a marine bacterium Pseudoalteromonas sp. strain no. 272 (2002), J. Protein Chem., 21, 455-463.
Organisms: Pseudoalteromonas sp., Pseudoalteromonas sp. 272
Protein: bifunctional enzyme, mannuronate- and guluronate-specific alginate lyase [Pseudoalteromonas sp., Pseudoalteromonas sp. 272]
Substrates and products: poly-alpha1,4-L-guluronic acid -> alpha-D-glucuronate + ? [Pseudoalteromonas sp., Pseudoalteromonas sp. 272]; poly-beta1,4-D-mannuronate -> beta-D-mannuronate [Pseudoalteromonas sp., Pseudoalteromonas sp. 272]
Inhibitors (-): 1-cyclohexyl-3-(2-morpholinoethyl)carbodiimide metho-p-toluenesulfonate (reacts with Asp and Glu residues, causes a slight decrease in activity) [Pseudoalteromonas sp.]; 2,4,6-Trinitrobenzene sulfonate (reacts with Lys residues, causes a slight decrease in activity) [Pseudoalteromonas sp.]; Butane-2,3-dione (reacts with Arg residues, causes a slight decrease in activity) [Pseudoalteromonas sp.]; N-bromosuccimide (complete loss of activity, reacts with Trp residues) [Pseudoalteromonas sp.]; Tetranitromethane (reacts with Tyr residues, causes a slight decrease in activity) [Pseudoalteromonas sp.]
KM: kinetics [Pseudoalteromonas sp.]
Molecular weight: 25550 Da (amino acid sequence determination) [Pseudoalteromonas sp.]
Cloning: DNA and amino acid sequence determination and analysis [Pseudoalteromonas sp.]
Names used: AAlyase [Pseudoalteromonas sp.]; alginate lyase [Pseudoalteromonas sp.]

Yoon, H.J.; Hashimoto, W.; Miyake, O.; Okamoto, M.; Mikami, B.; Murata, K. Overexpression in Escherichia coli, purification, and characterization of Sphingomonas sp. A1 alginate lyases (2000), Protein Expr. Purif., 19, 84-90.
Organisms: Sphingomonas sp.
Protein: isoforms A1-I, A1-II, and A1-III
Substrates and products: alginate -> unsaturated algino-oligosaccharides (isozyme A1-II and A1-I: endolytic cleavage of the glycosidic bonds, beta-elimination reaction, A1-II shows a preference for polyguluronate instead of polymannuronate; product: A1-I produces mainly di- and trisaccharides, A1-II produces mainly tri- and tetrasaccharides); no activity with gellan, xanthan, and pectin of A1-I and A1-II
Activators (+): isozymes A1-I and A1-II are not affected by addition of 1 mM EDTA, DTT, GSH, 2-mercaptoethanol, iodoacetic acid, and sugars, L-fucose, D-galactose, D-glucose, D-glucuronic acid, D-mannose, L-rhamnose, and D-xylose, no effect on isozymes A1-I and A1-II of Ca2+, Co2+, Mg2+, and Mn2+ at 1 mM
Inhibitors (-): Hg2+ (40% inhibition at 1 mM of isozyme A1-I and A1-II); isozymes A1-I and A1-II are not affected by addition of 1 mM EDTA, DTT, GSH, 2-mercaptoethanol, iodoacetic acid, and sugars, L-fucose, D-galactose, D-glucose, D-glucuronic acid, D-mannose, L-rhamnose, and D-xylose, no effect on isozymes A1-I and A1-II of Ca2+, Co2+, Mg2+, and Mn2+ at 1 mM
Specific activity: 45 µmol/min/mg (purified isozyme A1-III); 73.1 µmol/min/mg (purified isozyme A1-I); 109 µmol/min/mg (purified isozyme A1-II)
Post-translational modification: proteolytic modification (A1-I is autolytically cleaved into A1-II and A1-III, which shows different substrate specificities, therfore A1-I possesses 3 active sites, 1 protease and 2 alginate lyase sites)
Subunits: monomer (1 * 63000, A1-I, SDS-PAGE, 1 * 25000, A1-II, SDS-PAGE, 1 * 40000, A1-III, SDS-PAGE)
Molecular weight: 25000 Da (isozyme A1-II, gel filtration); 40000 Da (isozyme A1-III, gel filtration); 63000 Da (1 * 63000, A1-I, SDS-PAGE, 1 * 25000, A1-II, SDS-PAGE, 1 * 40000, A1-III, SDS-PAGE); 66000 Da (isozyme A1-I, gel filtration)
pH optimum: 7.2 (assay at); 8 (isozymes A1-I and A1-II)
Temperature optimum: 25 °C (assay at); 45 °C (isozyme A1-I); 70 °C (isozyme A1-I)
Thermal stability: 45 °C (pH 7.2, 10 min, loss f 50% activity, isozyme A1-I); 50 °C (pH 7.2, 10 min, loss f 50% activity, isozyme A1-I)
Cloning: the 3 isozymes are natively expressed as 1 precursor molecule and are posttranslationally processed to monomeric forms, overexpression of all isozymes A1-I, A1-II, and A1-III in Escherichia coli
Purification: recombinant isozymes A1-I 11.2fold, A1-II 25.5fold, and A1-III 4.9fold, from Escherichia coli
Names used: alginate lyase

Yamasaki, M.; Ogura, K.; Moriwaki, S.; Hashimoto, W.; Murata, K.; Mikami, B. Crystallization and preliminary X-ray analysis of alginate lyases A1-II and A1-II' from Sphingomonas sp. A1 (2005), Acta Crystallogr. Sect. F, 61, 288-290.
Organisms: Sphingomonas sp.
Protein: A1
Crystal structure: recombinant, alginate lyase A1-II and alginate lyase A1-II'. Both proteins are crystallized at 20°C using hanging-drop vapour-diffusion method. A crystal of A-1II belongs to space group P2(1) and diffracts to 2.2 A resolution, with unit-cell parameters a = 51.3 A, b = 30.1 A, c = 101.6 A, beta = 100.2°. Crystals of A1-II' belong to space group P2(1)2(1)2(1) and diffract to 1.0 A resolution, with unit-cell parameters a = 34.6, b = 68.5, c = 80.3 A
Purification: recombinant
Names used: alginate lyase A1-II; alginate lyase A1-II'

Alkawash, M.A.; Soothill, J.S.; Schiller, N.L. Alginate lyase enhances antibiotic killing of mucoid Pseudomonas aeruginosa in biofilms (2006), Apmis, 114, 131-138.
Organisms: Pseudomonas aeruginosa
Protein: mucoid strains FRD1 and 144M from the lungs of patients with cystic fibrosis
Application: medicine (once mucoid strains of Pseudomonas aeruginosa have become established in the respiratory tracts of cystic fibrosis patients they can rarely be eliminated by antibiotic treatment alone. Coadministration of antibiotics with alginate lyase, which degrades the exopolysaccharide produced by mucoid strains of pseudomonas aeruginosa might benefit cystic fibrosis patients by increasing the efficacy of antibioticin the respiratory tract)

Boyd, A.; Chakrabarty, A.M. Role of alginate lyase in cell detachment of Pseudomonas aeruginosa (1994), Appl. Environ. Microbiol., 60, 2355-2359.
Organisms: Pseudomonas aeruginosa
Natural substrates and products: alginate -> unsaturated algino-oligosaccharides (increased expression of alginate lyase in mucoid strain 8830 leads to alginate degradation and increased cell detachment. When expressed from a regulated promoter, the alginate lyase can induce enhanced sloughing of cells because of degradation of the alginate. Possible role for lyase in the development of bacterial growth films)

Trujillo-Roldan, M.A.; Moreno, S.; Espin, G.; Galindo, E. The roles of oxygen and alginate-lyase in determining the molecular weight of alginate produced by Azotobacter vinelandii (2004), Appl. Microbiol. Biotechnol., 63, 742-747.
Organisms: Azotobacter vinelandii
Natural substrates and products: alginate-lyase is not essential for the production of alginate. When this enzyme is present, as in wild-type cells of Azotobacter vinelandii, its role is restricted to a post-polymerization step, with its activity reaching a maximum in the pres-stationary phase of growth
Substrates and products: alginate -> unsaturated algino-oligosaccharides